ZBTB9 (Homo sapiens): relations recorded in Comparative Toxicogenomics Database
Gene-to-gene relations here were derived automatically, often by joining two papers through a shared chemical. They need not mean that one gene acts on the other.

ZBTB9 has its expression controlled by INS [PMID 28628672]; PPARA [PMID 19710929].
ZBTB9 is affected by 17beta-estradiol [PMID 22574217]; 3-isobutyl-1-methyl-7H-xanthine [PMID 28628672]; FR900359 [PMID 37730182]; acrylamide [PMID 32763439]; aflatoxin B1 [PMID 27153756]; atrazine [PMID 22378314]; bisphenol A [PMID 28628672]; caffeine [PMID 35688186]; copper(II) sulfate [PMID 19549813]; coumarin [PMID 35688186]; cylindrospermopsin [PMID 24921660]; dexamethasone [PMID 28628672]; indometacin [PMID 28628672]; iron dichloride [PMID 35984750]; leflunomide [PMID 28988120]; pirinixic acid [PMID 19710929]; temozolomide [PMID 31758290]; valproic acid [PMID 25979313].